MNXR176326: UDP-galactose-dependent digalactosyldiacylglycerol synthase

Reaction: UDP (MNXM1102128) + H(+) (MNXM1) + 1-18:3-2-16:3-digalactosyldiacylglycerol (MNXM32580) = UDP-alpha-D-galactose (MNXM1104754) + 1-(9Z,12Z,15Z)-octadecatrienoyl-2-(7Z,10Z,13Z)-hexadecatrienoyl-3-O-(beta-D-galactosyl)-sn-glycerol (MNXM62079)
Mass and charge balanced.
Compounds:
- UDP (MNXM1102128; chebi:58223), C9H11N2O12P2, charge -3, SMILES O=C1C=CN([C@@H]2O[C@H](COP(=O)([O-])OP(=O)([O-])[O-])[C@@H](O)[C@H]2O)C(=O)N1
- H(+) (MNXM1; mnx:PROTON), H, charge 1, SMILES [H+]
- 1-18:3-2-16:3-digalactosyldiacylglycerol (MNXM32580; metacycM:CPD-8305), C49H80O15, charge 0, SMILES CC/C=C\C/C=C\C/C=C\CCCCCCCC(=O)OCC(COC1OC(COC2OC(CO)C(O)C(O)C2O)C(O)C(O)C1O)OC(=O)CCCCC/C=C\C/C=C\C/C=C\CC
- UDP-alpha-D-galactose (MNXM1104754; chebi:66914), C15H22N2O17P2, charge -2, SMILES O=C1C=CN([C@@H]2O[C@H](COP(=O)([O-])OP(=O)([O-])O[C@H]3O[C@H](CO)[C@H](O)[C@H](O)[C@H]3O)[C@@H](O)[C@H]2O)C(=O)N1
- 1-(9Z,12Z,15Z)-octadecatrienoyl-2-(7Z,10Z,13Z)-hexadecatrienoyl-3-O-(beta-D-galactosyl)-sn-glycerol (MNXM62079; chebi:90552), C43H70O10, charge 0, SMILES CC/C=C\C/C=C\C/C=C\CCCCCCCC(=O)OC[C@H](CO[C@@H]1O[C@H](CO)[C@H](O)[C@H](O)[C@H]1O)OC(=O)CCCCC/C=C\C/C=C\C/C=C\CC
EC numbers: 2.4.1.241 (digalactosyldiacylglycerol synthase)

The same reaction in each source database:
- ModelSEED rxn22690 (UDP-galactose-dependent digalactosyldiacylglycerol synthase; DGD1; DGD2; DGDG synthase (ambiguous); RXN-1225.c.metaexp.CPD-2190_CPD-8305; UDP-galactose-dependent DGDG synthase; UDP-galactose:3-(beta-D-galactosyl)-1,2-diacyl-sn-glycerol 6-alpha-galactosyltransferase; UDP-galactose:MGDG galactosyltransferase; digalactosyldiacylglycerol synthase): UDP-galactose + 1-(9Z,12Z,15Z-octadecatrienoyl)-2-(7Z,10Z,13Z-hexadecatrienoyl)-3-O-beta-D-galactosyl-sn-glycerol = UDP + 1-(9Z,12Z,15Z-octadecatrienoyl)-2-(7Z,10Z,13Z-hexadecatrienoyl)-3-O-[alpha-D-galactosyl-(1->6)-O-beta-D-galactosyl]-sn-glycerol
- ModelSEED rxn37134 (UDP-galactose-dependent digalactosyldiacylglycerol synthase; DGD1; DGD2; DGDG synthase (ambiguous); RXN-1225.d.metaexp.CPD-2190_CPD-8305; UDP-galactose-dependent DGDG synthase; UDP-galactose:3-(beta-D-galactosyl)-1,2-diacyl-sn-glycerol 6-alpha-galactosyltransferase; UDP-galactose:MGDG galactosyltransferase; digalactosyldiacylglycerol synthase): UDP-galactose + 1-(9Z,12Z,15Z-octadecatrienoyl)-2-(7Z,10Z,13Z-hexadecatrienoyl)-3-O-beta-D-galactosyl-sn-glycerol = UDP + 1-(9Z,12Z,15Z-octadecatrienoyl)-2-(7Z,10Z,13Z-hexadecatrienoyl)-3-O-[alpha-D-galactosyl-(1->6)-O-beta-D-galactosyl]-sn-glycerol
